Organism: Homo sapiens

Receptors in cell-cell communication lists:
1. CAV1 (Caveolin-1): listed by Cellinker (via LIANA)

Ligand: ESR1
Protein name: Estrogen receptor